Caption: Besides its gluconeogenic function that opposes glycolysis (canonical function), FBP1 inhibits glycolytic gene expression by a direct action on different signaling pathways (non-canonical function). In kidney cancer cells FBP1 binds to HIF-1α or HIF-2α in the nucleus and reduces HIF-induced expression of glycolytic genes. In cancer cells, FBP1 expression is frequently decreased to promote glycolysis and the Warburg effect.
Paper: Gluconeogenesis in cancer cells – repurposing of a starvation-induced metabolic pathway?. Gabriele Grasmann, et al. Biochim Biophys Acta Rev Cancer. ;1872(1):24-36. PMC6894939, F4
Pathway figure: Gluconeogenesis in cancer cells – repurposing of a starvation-induced metabolic pathway?
